Prefrontal Cortex Response to Prenatal Insult and Postnatal Opioid Exposure
Prefrontal Cortex Response to Prenatal Insult and Postnatal Opioid Exposure. Haley E. Rymut, et al. Genes (Basel). 2022 Aug;13(8):1371. PMC9407090, F2

Gene networks for the long-term depression pathway. Nodes = genes; edges = STRING database connections; node color = differential expression between groups characterized by opioid (M = morphine or S = saline) followed by MIA exposure (C = control or P = viral MIA) from red (under-expressed in the first vs. second group, to yellow, and green (over-expressed in the first versus second group. Networks: MC vs. -SC = morphine-treated Control vs. saline-treated Control; MP-MC = morphine-treated MIA vs. morphine-treated Control; MC vs. SP = morphine-treated Control vs. saline-treated MIA; MP vs. SC = morphine-treated MIA vs. saline-treated Control; SP vs. SC = saline-treated MIA vs. saline-treated Control; and MP vs. SP = morphine-treated MIA vs. saline-treated MIA.

Text mining of the figure suggests these Homo sapiens genes: GNAQ, MAPK1, PLCB2, GNA11, PLCB1, ITPR2, PRKCE, GRIA2, MAP2K1, GNAL, TPR, ITPR3
Text mining of the figure suggests these Mus musculus genes: sc, mc, Gnaq, Mapk1, Plcb2, Gna11, Plcb1, Itpr2, Prkce, Grid2, Gria2, Mp, Map2k1, Gnal, Gria3, Tpr, Gria1, Itpr3, Prkg2
